MNXR116844: RXN-11306.c

Reaction: serinol phosphate (MNXM12933) + H2O (WATER) = serinol (MNXM21729) + phosphate (MNXM9)
Mass and charge balanced.
Compounds:
- serinol phosphate (MNXM12933; metacycM:CPD-12266), C3H9NO5P, charge -1, SMILES [NH3+]C(CO)COP(=O)([O-])[O-]
- H2O (WATER; mnx:WATER), H2O, charge 0, SMILES [H]O[H]
- serinol (MNXM21729; chebi:194490), C3H10NO2, charge 1, SMILES [NH3+]C(CO)CO
- phosphate (MNXM9; chebi:43474), HO4P, charge -2, SMILES [H]OP(=O)([O-])[O-]
EC numbers: 3.1.3; 3.1.3.-

The same reaction in each source database:
- MetaCyc RXN-11306: serinol phosphate + H2O => serinol + phosphate
- ModelSEED rxn21622 (RXN-11306.c): H2O + serinol phosphate = Phosphate + 2-amino-1,3-propanediol
